RHEA:54832: jasmonoyl-L-amino acid 12-hydroxylase

Enzyme classification: EC 1.14.14.48, jasmonoyl-L-amino acid 12-hydroxylase
Equation: a jasmonyl-L-amino acid + reduced [NADPH--hemoprotein reductase] + O2 = a 12-hydroxyjasmonyl-L-alpha-amino acid + oxidized [NADPH--hemoprotein reductase] + H2O + H(+)
Participants:
- a jasmonyl-L-amino acid [N-jasmonyl-L-α-amino acid anion]: CHEBI:136183; formula C14H19NO4R, charge -1; SMILES *[C@H](NC(=O)CC1CCC(=O)C1C/C=C\CC)C(=O)[O-]
- reduced [NADPH--hemoprotein reductase]: GENERIC:11964; reactive part FMNH2 (CHEBI:57618)
- O2 [dioxygen]: CHEBI:15379; formula O2, charge 0; SMILES O=O
- a 12-hydroxyjasmonyl-L-alpha-amino acid [N-(12-hydroxyjasmonyl)-L-α-amino acid anion]: CHEBI:138374; formula C14H19NO5R, charge -1; SMILES *[C@H](NC(=O)CC1CCC(=O)C1C/C=C\CCO)C(=O)[O-]
- oxidized [NADPH--hemoprotein reductase]: GENERIC:11965; reactive part FMN (CHEBI:58210)
- H2O [water]: CHEBI:15377; formula H2O, charge 0; SMILES O
- H(+) [hydron]: CHEBI:15378; formula H, charge 1; SMILES [H+]
Reaction SMILES (left to right): *[C@H](NC(=O)CC1CCC(=O)C1C/C=C\CC)C(=O)[O-].CC1=C(C)C=C2C(=C1)NC1=C(NC(=O)NC1=O)N2C[C@H](O)[C@H](O)[C@H](O)COP(=O)([O-])[O-].O=O>>*[C@H](NC(=O)CC1CCC(=O)C1C/C=C\CCO)C(=O)[O-].CC1=C(C)C=C2C(=C1)/N=C1/C(=O)[N-]C(=O)N=C1N2C[C@H](O)[C@H](O)[C@H](O)COP(=O)([O-])[O-].[H]O[H].[H+]
Status: approved, chemically balanced.
Cross-references: MetaCyc RXN-18489; KEGG R11806

Enzymes curated in Swiss-Prot (2 proteins, 1 organisms):
- Arabidopsis thaliana (Mouse-ear cress): CYP94B1, Cytochrome P450 94B1 (Q9FMV7; experimental; PMID:25210037); CYP94B3, Cytochrome P450 94B3 (Q9SMP5; physiological direction left-to-right; experimental; PMID:21576464, PMID:22215670)

Literature: PMID:21576464, PMID:21849397, PMID:24467969, PMID:25210037, PMID:22215670, PMID:26164240
